levopimaric acid biosynthesis

Organisms with evidence: Salvia fruticosa, Picea abies, Pinus taeda, Selaginella moellendorffii, Abies grandis
Source: MetaCyc

Identifier: PWY-5412
Pathway class: Resin Acid Biosynthesis
Part of: superpathway of diterpene resin acids biosynthesis
Expected taxonomic range: Coniferales
Expected taxonomic range: Pinidae

Reactions in order:
1. geranylgeranyl diphosphate => (+)-copalyl diphosphate (EC 5.5.1.12; RXN-4861)
   enzyme: copalyl diphosphate synthase [Salvia fruticosa], encoded by CDS (A0A0A7RQ84)
   enzyme: (+)-copalyl diphosphate synthase [Picea abies], encoded by TPS-Iso (Q675L5); located in plastid
   enzyme: (+)-copalyl diphosphate synthase [Pinus taeda], encoded by TPS-LAS (Q50EK2)
   enzyme: ent-copalyl diphosphate synthase [Selaginella moellendorffii], encoded by CPSKSL1 (D8SAZ5), MDS (SELMODRAFT_450918)
   enzyme: (+)-copalyl diphosphate synthase [Abies grandis], encoded by gg-agi (Q38710)
   enzyme: (+)-copalyl diphosphate synthase [Picea abies], encoded by TPS-LAS (Q675L4)
2. (+)-copalyl diphosphate => levopimaradiene + diphosphate (EC 4.2.3.32; RXN-8511)
   enzyme: levopimaratadiene synthase [Picea abies], encoded by TPS-LAS (Q675L4)
   enzyme: levopimaradiene synthase [Pinus taeda], encoded by TPS-LAS (Q50EK2)
3. H+ + levopimaradiene + NADPH + oxygen => levopimaradienol + NADP+ + H2O (EC 1.14.13.-; RXN-8515)
   no enzyme is linked to this step in the database
4. levopimaradienol + a reduced [NADPH-hemoprotein reductase] + oxygen => levopiramadiene-diol + an oxidized [NADPH-hemoprotein reductase] + H2O (EC 1.14.13; RXN-8517)
   enzyme: abietadienol hydroxylase [Pinus taeda], encoded by CYP720B1 (Q50EK6)
5. levopiramadiene-diol => levopimaradienal + H2O (RXN-8516; spontaneous)
   enzyme: Abietadienol/abietadienal oxidase [Pinus taeda], encoded by CYP720B1 (Q50EK6)
6. levopimaradienal + a reduced [NADPH-hemoprotein reductase] + oxygen => levopimaric acid + an oxidized [NADPH-hemoprotein reductase] + H2O + H+ (EC 1.14.13.-; RXN-8518)
   enzyme: abietadienol hydroxylase [Pinus taeda], encoded by CYP720B1 (Q50EK6)

Genes (7): CDS, TPS-Iso, TPS-LAS, CPSKSL1, gg-agi, MDS, CYP720B1
